Heme O biosynthesis in Rhodopseudomonas palustris (strain HaA2)

Class: Porphyrin-containing compound metabolism

Sub-pathway: heme O from protoheme
Step 1 of 1: Protoheme IX farnesyltransferase, gene ctaB (RPB_4586), UniProt Q2IR91, EC 2.5.1.141
  heme b + (2E,6E)-farnesyl diphosphate + H2O = Fe(II)-heme o + diphosphate [RHEA:28070]
  Location: Cell inner membrane; Multi-pass membrane protein
  Function: Converts heme B (protoheme IX) to heme O by substitution of the vinyl group on carbon 2 of heme B porphyrin ring with a hydroxyethyl farnesyl side group.
  Evidence for the pathway: by sequence model
